Data on one enzyme class from the literature (BRENDA)
Reaction: (S)-limonene + [reduced NADPH-hemoprotein reductase] + O2 = (-)-trans-carveol + [oxidized NADPH-hemoprotein reductase] + H2O

Gershenzon, J.; Maffei, M.; Croteau, R. Biochemical and histochemical localization of monoterpene biosynthesis in the glandular trichomes of spearmint (Mentha spicata) (1989), Plant Physiol., 89, 1351-1357.
Organisms: Mentha spicata
Substrates and products: (-)-(4S)-limonene + NADPH + O2 -> (-)-(4R,6S)-trans-carveol + NADP+ + H2O
Source tissue: leaf epidermis (glandular trichomes)
Temperature optimum: 30 °C (assay at)

Karp, F.; Mihaliak, C.A.; Harris, J.L.; Croteau, R. Monoterpene biosynthesis: specificity of the hydroxylations of (-)-limonene by enzyme preparations from peppermint (Mentha piperita), spearmint (Mentha spicata), and perilla (Perilla frutescens) leaves (1990), Arch. Biochem. Biophys., 276, 219-226.
Organisms: Mentha spicata
Natural substrates and products: (-)-limonene + NADPH + O2 -> (-)-trans-carveol + NADP+ + H2O (one of the key reactions of oxygenated monoterpenes, biosynthesis of (-)-carvone)
Substrates and products: (+)-limonene + NADPH + O2 -> (+)-cis-carveol + NADP+ + H2O (hydroxylation at 25% the rate of (-)-limonene); (+)-p-menth-1-ene + NADPH + O2 -> (+)-cis-carvotanacetol + NADP+ + H2O (i.e. (+)-8,9-dihydrolimonene, hydroxylation at 30% the rate of (-)-limonene); (-)-(4S)-limonene + NADPH + O2 -> (-)-(4R,6S)-trans-carveol + NADP+ + H2O (highly specific); (-)-p-menth-1-ene + NADPH + O2 -> (-)-trans-carvotanacetol + NADP+ + H2O (i.e. (-)-8,9-dihydrolimonene, hydroxylation at 74% the rate of (-)-limonene); no substrates: isolimonenes, terpinolene, alpha- or beta-phellandrene, alpha- or beta-terpinene, bicyclic monoterpenes: pinene, sabinene, alpha-thujene, p-cymene, cis- or trans-p-menthane, NADH can replace NADPH, but more slowly
Cofactors: cytochrome P450 (average content of 0.0005 mmol/mg protein)
Inhibitors (-): 5,11-Dimethyl-6H-pyrido[4,3-b]-carbazole; clotrimazole (i.e. 1-[chloro-alpha,alpha-diphenyl]imidazole, mixed-type, strong); CO (CO:O2 ratio of 9:1, photoreversible); cytochrome c (strong); Metyrapone (i.e. 2-methyl-1,2-di-3-pyridyl-1-propanone, moderate); miconazole (i.e. 1-[2,4-dichloro-beta-([2,4-di-chlorobenzyl]oxy)phenethyl]-imidazole, mixed-type, strong); no inhibition: ancymidol, imidazole, up to 5 mM; NADP+ (2 mM); SKF 525A (i.e. 2-diethylaminoethyl-2,2-diphenylvalerate, moderate)
KM: 0.02 mM for (-)-limonene
Specific activity: 0.00068 µmol/min/mg
Localisation: microsome
Source tissue: leaf epidermis (oil glands on upper and lower surface)
pH optimum: 7.4
pH range: 6.9-7.9 (about half-maximal activity at pH 6.9 and 7.9)
Temperature optimum: 32 °C
Purification: partial

Croteau, R.; Karp, F.; Wagschal, K.C.; Satterwhite, M.; Hyatt, D.C.; Skotland, C.B. Biochemical characterization of a spearmint mutant that resembles peppermint in monoterpene content (1991), Plant Physiol., 96, 744-752.
Organisms: Mentha x gracilis
Substrates and products: (+)-limonene + NADPH + O2 -> (+)-cis-carveol + NADP+ + H2O (radiation induced mutant 86% the rate of (-)-limonene); (+)-p-menth-1-ene + NADPH + O2 -> (+)-cis-carvotanacetol + NADP+ + H2O; (-)-(4S)-limonene + NADPH + O2 -> (-)-(4R,6S)-trans-carveol + NADP+ + H2O (highly specific); (-)-p-menth-1-ene + NADPH + O2 -> (-)-trans-carvotanacetol + NADP+ + H2O
Inhibitors (-): clotrimazole; miconazole
Localisation: microsome
Source tissue: leaf epidermis (glandular trichomes)
Purification: partial

Gershenzon, J.; McCaskill, D.; Rajaonarivony, J.I.; Mihaliak, C.; Karp, F.; Croteau, R. Isolation of secretory cells from plant glandular trichomes and their use in biosynthetic studies of monoterpenes and other gland products (1992), Anal. Biochem., 200, 130-138.
Organisms: Mentha spicata
Substrates and products: (-)-(4S)-limonene + NADPH + O2 -> (-)-(4R,6S)-trans-carveol + NADP+ + H2O (highly specific)
Specific activity: 0.0007 µmol/min/mg
Localisation: endoplasmic reticulum
Source tissue: leaf epidermis
pH optimum: 7.4
Stability: DTT stabilizes during purification; EDTA stabilizes during purification; glycerol stabilizes during purification
Purification: partial; sonication of secretory cells leads to most active crude extracts

Schalk, M.; Croteau, R. A single amino acid substitution (F363I) converts the regiochemistry of the spearmint (-)-limonene hydroxylase from a C6- to a C3-hydroxylase (2000), Proc. Natl. Acad. Sci. USA, 97, 11948-11953.
Organisms: Mentha spicata
Substrates and products: (-)-(4S)-limonene + NADPH + O2 -> (-)-trans-isopiperitenol + NADP+ + H2O (mutant F363I; product: mutant F363I)

Lupien, S.; Karp, F.; Wildung, M.; Croteau, R. Regiospecific cytochrome P450 limonene hydroxylases from mint (Mentha) species: cDNA isolation, characterization, and functional expression of (-)-4S-limonene-3-hydroxylase and (-)-4S-limonene-6-hydroxylase (1999), Arch. Biochem. Biophys., 368, 181-192.
Organisms: Mentha spicata
Substrates and products: (-)-(4S)-limonene + NADPH + O2 -> (-)-(4R,6S)-trans-carveol + NADP+ + H2O
Cofactors: cytochrome P450
Localisation: microsome
Source tissue: leaf epidermis (oil glands on upper and lower surface)
Molecular weight: 57000 Da (SDS-PAGE)

Haudenschild, C.; Schalk, M.; Karp, F.; Croteau, R. Functional expression of regiospecific cytochrome P450 limonene hydroxylases from mint (Mentha spp.) in Escherichia coli and Saccharomyces cerevisiae (2000), Arch. Biochem. Biophys., 379, 127-136.
Organisms: Mentha spicata
Substrates and products: (-)-(4S)-limonene + NADPH + O2 -> (-)-(4R,6S)-trans-carveol + NADP+ + H2O
Molecular weight: 57000 Da (SDS-PAGE, recombinant protein expressed in Saccharomyces cerevisiae)
Cloning: expression in Escherichia coli and in Saccharomyces cerevisiae
Purification: protein expressed in Escherichia coli; protein expressed in Saccharomyces cerevisiae

Wust, M.; Little, D.B.; Schalk, M.; Croteau, R. Hydroxylation of limonene enantiomers and analogs by recombinant (-)-limonene 3- and 6-hydroxylases from Mint (Mentha) species: Evidence for catalysis within sterically constrained active sites (2001), Arch. Biochem. Biophys., 387, 125-136.
Organisms: Mentha spicata
Substrates and products: (-)-(4S)-limonene + NADPH + O2 -> (-)-(4R,6S)-trans-carveol + NADP+ + H2O; (4R)-limonene leads to multiple products indicating allylic rearrangement

Wuest, M.; Croteau, R.B. Hydroxylation of specifically deuterated limonene enantiomers by cytochrome P450 limonene-6-hydroxylase reveals the mechanism of multiple product formation (2002), Biochemistry, 41, 1820-1827.
Organisms: Mentha spicata
Substrates and products: (-)-(4S)-limonene + NADPH + O2 -> (-)-(4R,6S)-trans-carveol + NADP+ + H2O; (4R)-limonene leads to multiple products indicating allylic rearrangement
Cloning: overexpression in Saccharomyces cerevisiae

Lupien, S.; Karp, F.; Ponnamperuma, K.; Wildung, M.; Croteau, R. Cytochrome P450 limonene hydroxylases of Mentha species (1995), Drug Metabol. Drug Interact., 12, 245-260.
Organisms: Mentha spicata
Substrates and products: (-)-(4S)-limonene + NADPH + O2 -> (-)-(4R,6S)-trans-carveol + NADP+ + H2O; overview
Molecular weight: overview
Cloning: overview
Purification: overview

Carter, O.A.; Peters, R.J.; Croteau, R. Monoterpene biosynthesis pathway construction in Escherichia coli (2003), Phytochemistry, 64, 425-433.
Organisms: Mentha spicata
Natural substrates and products: (-)-(S)-limonene + NADPH + O2 -> (-)-trans-carveol + NADP+
Cloning: expression in Escherichia coli. Systematic attempt to install the multistep pathway from isopentenyl diphosphate and dimethylallyl diphosphate to (-) carvone in Escherichia coli, limitations when using microbial hosts that are not otherwise enhanced for isoprenoid production

Shimada, T.; Shindo, M.; Miyazawa, M. Species differences in the metabolism of (+)- and (-)-limonenes and their metabolites, carveols and carvones, by cytochrome P450 enzymes in liver microsomes of mice, rats, guinea pigs, rabbits, dogs, monkeys, and humans (2002), Drug Metab. Pharmacokinet., 17, 507-515.
Organisms: Canis lupus familiaris, Cavia porcellus, Homo sapiens, Macaca fascicularis, Mus musculus, Oryctolagus cuniculus, Rattus norvegicus
Substrates and products: (-)-(S)-limonene + NADPH + O2 -> (-)-trans-carveol + NADP+ [Cavia porcellus, Mus musculus, Homo sapiens, Rattus norvegicus, Oryctolagus cuniculus, Canis lupus familiaris, Macaca fascicularis]
Cofactors: cytochrome P450 [Cavia porcellus, Mus musculus, Homo sapiens, Rattus norvegicus, Oryctolagus cuniculus, Canis lupus familiaris, Macaca fascicularis]
Localisation: microsome [Cavia porcellus, Mus musculus, Homo sapiens, Rattus norvegicus, Oryctolagus cuniculus, Canis lupus familiaris, Macaca fascicularis]
Source tissue: liver [Cavia porcellus, Mus musculus, Homo sapiens, Rattus norvegicus, Oryctolagus cuniculus, Canis lupus familiaris, Macaca fascicularis]

Turner, G.W.; Croteau, R. Organization of monoterpene biosynthesis in Mentha. Immunocytochemical localizations of geranyl diphosphate synthase, limonene-6-hydroxylase, isopiperitenol dehydrogenase, and pulegone reductase (2004), Plant Physiol., 136, 4215-4227.
Organisms: Mentha spicata
Substrates and products: (-)-(S)-limonene + NADPH + O2 -> (-)-trans-carveol + NADP+
Cofactors: NADPH
Localisation: endoplasmic reticulum
Source tissue: trichome (secretory cells of peltate glandular trichomes)

Hamada, H.; Kondo, Y.; Ishihara, K.; Nakajima, N.; Kurihara, R.; Hirata, T. Stereoselective biotransformation of limonene and limonene oxide by cyanobacterium, Synechococcus sp. PCC 7942 (2003), J. Biosci. Bioeng., 96, 581-584.
Organisms: Synechococcus sp., Synechococcus sp. PCC 7942
Natural substrates and products: (S)-limonene + NADPH + H+ + O2 -> (-)-trans-carveol + NADP+ + H2O (convertion of (S)-limonene to cis- and trans-carveols in cells in 11% and 9% yields, respectively, after 6 h. The cells discriminate the (R) and (S) stereoisomers of the limonene and hydroxylate regioselectively at the 6-position of the (R) form) [Synechococcus sp., Synechococcus sp. PCC 7942]; (S)-limonene is hydroxylated stereo- and regioselectively at its allylic position of the endocyclic C=C double bond by the cyanobacterial cells to its corresponding alcohol. The cells also show the ability for the enantio- and stereoselective cleavage of the epoxide group of (1S,2R,4R)-limonene oxide to give (1S,2S,4R)-limonene-1,2-diol. Biotransformation of (+)-limonene oxide produces (1S,2S,4R)-limonene-1,2-diol and (1S,4R)-limonene-1-ol-2-one in 32% and 16% yields, respectively, and (1R,2S,4R)-limonene oxide is recovered [Synechococcus sp., Synechococcus sp. PCC 7942]
Substrates and products: (S)-limonene + NADPH + H+ + O2 -> (-)-trans-carveol + NADP+ + H2O [Synechococcus sp., Synechococcus sp. PCC 7942]; no activity with (R)-limonene [Synechococcus sp., Synechococcus sp. PCC 7942]
Cofactors: NADPH [Synechococcus sp.]
Variants: repetitive production of carveol from limonene was achieved using Ca2+ alginate-immobilized cyanobacterial cells [Synechococcus sp.]
pH optimum: 7.1 (assay at) [Synechococcus sp.]
Temperature optimum: 25 °C (assay at) [Synechococcus sp.]

Cheong, T.; Oriel, P. Cloning and expression of the limonene hydroxylase of Bacillus stearothermophilus BR388 and utilization in two-phase limonene conversions (2000), Appl. Biochem. Biotechnol., 84-86, 903-915 .
Organisms: Geobacillus stearothermophilus, Geobacillus stearothermophilus BR388
Natural substrates and products: (S)-limonene + [reduced NADH-hemoprotein reductase] + O2 -> (-)-trans-carveol + [oxidized NADH-hemoprotein reductase] + H2O [Geobacillus stearothermophilus, Geobacillus stearothermophilus BR388]
Substrates and products: 1-cyclohexene 1-methanol + NAD+ -> 1-cyclohexen-1-carbaldehyde + NADH + H+ (9.6% activity compared to perillyl alcohol) [Geobacillus stearothermophilus, Geobacillus stearothermophilus BR388]; 4-isopropyl benzyl alcohol + NAD+ -> 4-isopropylbenzyl aldehyde + NADH (42.2% activity compared to perillyl alcohol) [Geobacillus stearothermophilus, Geobacillus stearothermophilus BR388]; 4-methyl benzyl alcohol + NAD+ -> ? + NADH (17.1% activity compared to perillyl alcohol) [Geobacillus stearothermophilus]; benzyl alcohol + NAD+ -> benzaldehyde + NADH (3.1% activity compared to perillyl alcohol) [Geobacillus stearothermophilus, Geobacillus stearothermophilus BR388]; carveol + NAD+ -> ? + NADH (86% activity compared to perillyl alcohol) [Geobacillus stearothermophilus]; cyclohexyl methanol + NAD+ -> cyclohexylaldehyde + NADH (15.8% activity compared to perillyl alcohol) [Geobacillus stearothermophilus]; myrtenol + NAD+ -> myrtenal + NADH (4.0% activity compared to perillyl alcohol) [Geobacillus stearothermophilus]; perillyl alcohol + NAD+ <=> perillyl aldehyde + NADH (100% activity) [Geobacillus stearothermophilus, Geobacillus stearothermophilus BR388]; perillyl aldehyde + NADH <=> perillyl alcohol + NAD+ [Geobacillus stearothermophilus]
Cofactors: FAD (stimulates the hydroxylation reaction) [Geobacillus stearothermophilus]; NAD+ (stimulates the dehydrogenase reaction) [Geobacillus stearothermophilus]; NADH (stimulates the hydroxylation reaction) [Geobacillus stearothermophilus]
pH optimum: 7.7 [Geobacillus stearothermophilus]
pH range: 5.5-10 (about 40% activity at pH 5.5, about 75% activity at pH 6.5, about 90% activity at pH 7.0, 100% activity at 8.0, about 75% activity at pH 9.0, about 40% activity at pH 10.0) [Geobacillus stearothermophilus]
Temperature optimum: 45 °C [Geobacillus stearothermophilus]
Temperature range: 30-55 °C (about 35% activity at 30°C, about 55% activity at 37°C, about 90% activity at 40°C, 100% activity at 45°C, about 75% activity at 50°C, about 30% activity at 55°C) [Geobacillus stearothermophilus]
Cloning: expressed in Escherichia coli BL21(DE3) cells [Geobacillus stearothermophilus]

Bouwmeester, H.; Konings, M.; Gershenzon, J.; Karp, F.; Croteau, R. Cytochrome P-450 dependent (+)-limonene-6-hydroxylation in fruits of caraway (Carum carvi) (1999), Phytochemistry, 50, 243-248 .
Organisms: Carum carvi
Natural substrates and products: (S)-limonene + [reduced NADPH-hemoprotein reductase] + O2 -> (-)-trans-carveol + [oxidized NADPH-hemoprotein reductase] + H2O
Cofactors: FAD; FMN; NADPH
Inhibitors (-): clotrimazole; CO; cytochrome c; Metyrapone; miconazole; blue light strongly decreases enzyme activity
Localisation: microsome
Source tissue: fruit
pH optimum: 6.3-8.4 (half-maximal activities at pH 6.3 and 8.4)
Storage: -80°C, enzyme in microsomal pellet, over 1 year, no loss of activity

Enzyme: EC 1.14.14.51: (S)-limonene 6-monooxygenase.
Class: Oxidoreductases > Acting on paired donors, with incorporation or reduction of molecular oxygen > With reduced flavin or flavoprotein as one donor, and incorporation of one atom of oxygen into the other donor
Synonyms: (+)-limonene-6-hydroxylase, (-)-(4S)-limonene-6-hydroxylase, (-)-limonene 6-hydroxylase, (-)-limonene 6-monooxygenase, (-)-limonene,NADPH:oxygen oxidoreductase (6-hydroxylating), (-)-limonene-6-hydroxylase, 4S-limonene-6-hydroxylase, limonene hydroxylase, limonene-6-hydroxylase, oxygenase, (-)-limonene 6-mono-
KEGG pathways: Biosynthesis of secondary metabolites; Limonene and pinene degradation; Microbial metabolism in diverse environments; Monoterpenoid biosynthesis
MetaCyc pathways: (4R)-carvone biosynthesis; limonene degradation IV (anaerobic); p-cymene degradation to p-cumate; salicin biosynthesis; salicortin biosynthesis; toluene degradation to benzoate
Gershenzon 1989, Protein: spearmint
Karp 1990, Protein: spearmint
Croteau 1991, Protein: scotch spearmint, wild type
Gershenzon 1992, Protein: spearmint
Schalk 2000, Protein: spearmint
Lupien 1999, Protein: CYP71D18 (Q9XHE8) (spearmint)
Haudenschild 2000, Protein: spearmint
Wust 2001, Protein: spearmint
Wuest 2002, Protein: spearmint
Lupien 1995, Protein: spearmint
Carter 2003, Protein: expressed in Escherichia coli
Carter 2003, Names used: (-)-limonene-6-hydroxylase
Turner 2004, Names used: (-)-(4S)-limonene-6-hydroxylase; 4S-limonene-6-hydroxylase; limonene-6-hydroxylase
Cheong 2000, Protein: O85057 [Geobacillus stearothermophilus, Geobacillus stearothermophilus BR388]
Cheong 2000, Names used: limonene hydroxylase [Geobacillus stearothermophilus]
Bouwmeester 1999, Protein: variant Karzo
Bouwmeester 1999, Names used: (+)-limonene-6-hydroxylase